Category: Syntaxin (Syntaxin)
Organism: Homo sapiens
Source: TCDB, family

Members (7):
- A0AVG3, STX17, STX19, STX1A, STX3, STX4, STX5